A drug

Properties:
Formula: C25H31N3O5
Exact mass: 453.2264
Mol weight: 453.53

Efficacy:
Immunomodulator

Pathways of the targets:
Neuroactive ligand-receptor interaction (hsa04080)

The drug described above: Cenerimod (JAN/USAN/INN)
KEGG drug D11283

Comment:
Treatment of Systemic lupus erythematosus (SLE)
